Pentolinium Tartrate
Rattus norvegicus, Comparative Toxicogenomics Database, MeSH D010425

Effects on cell and tissue processes:
- Cimetidine inhibits the reaction [Pentolinium Tartrate results in decreased regulation of blood pressure], in Blood Vessels (PMID 2862255)
- Pentolinium Tartrate results in decreased regulation of blood pressure, in Blood Vessels (PMID 19675280, 2862255)
